Zinc transporter ZIP8 (gene SLC39A8, UniProt Q9C0K1, HMDBP11941, locus 4q22-q24); also called BCG-induced integral membrane protein in monocyte clone 103 protein, LIV-1 subfamily of ZIP zinc transporter 6, Solute carrier family 39 member 8, Zrt- and Irt-like protein 8, LZT-Hs6, ZIP-8

Organism: Homo sapiens
Specific function: Acts as a zinc-influx transporter.

Gene Ontology:
Biological process: transmembrane transport; zinc ion transport
Cellular component: integral to membrane; plasma membrane; organelle membrane
Molecular function: metal ion transmembrane transporter activity